SynGO synapse annotation of Osbpl2
GO-CAM causal activity model. Organism: Mus musculus.
Rationale: ORP2 knockdown causes a decrease of Ca2+ influx signals in a cholesterol-dependent manner. "Initially, we examined the general presynaptic localization (VGlut1) of the voltage-gated Ca2+ channel CaV2.1, which was found unchanged in ORP2 KD hippocampal neurons (Figure 5A). Next, we investigated presynaptic Ca2+ influx by fluorescence live cell imaging of SynGCamp6f, a fast Ca2+ sensor fused to synaptophysin and thus located to SVs.46 Compared to control conditions, Ca2+ influx signals were reduced in ORP2 KD hippocampal neurons (Figures 5B and 5C). The relative reduction of Ca2+ influx in ORP2 KD hippocampal neurons was especially apparent at stimulations with single (64.9% reduction; 0.35 ± 0.07 sc vs. 0.12 ± 0.03 ORP2 KD) or double (49.9% reduction; 0.65 ± 0.09 sc vs. 0.32 ± 0.05 ORP2 KD) APs (Figure 5B, 1 AP and 2 AP). Of note, the decrease in Ca2+ influx was more profound than what could be expected from the roughly 16% reduction of SVs assessed by electron microscopy (Figure 2H). This particularly visible impact of ORP2 KD at single and double APs indicates impaired Ca2+ channel activation and/or function.". Experimental description: M&M: "Experimental models: Organisms/strains - Mouse: C57/BL6N (WT)" shRNA knockdown; f(U6)snrw-ORP2 shRNA-1, Weber-Boyvat et al., (21) (PMID:32734583)

Annotated activities:
1. activity of Osbpl2 [PMID 36577376]
   part of: regulation of presynaptic cytosolic calcium ion concentration (occurs in glutamatergic synapse (part of hippocampal formation)) [PMID 36577376]

Gene products: Osbpl2